ZDB-PUB-180513-11 etv2 in lymphangiogenesis
GO-CAM causal activity model. Organism: Danio rerio.

Activities:
1. DNA-binding transcription factor activity, RNA polymerase II-specific, enabled by etsrp [direct assay: PMID 29753018]
   input: flt4 [PMID 29753018]
   part of: positive regulation of transcription by RNA polymerase II (input flt4) [PMID 29753018]
   is causally upstream of or within, positive effect (+) lymphangiogenesis [mutant phenotype: PMID 29753018]

2. DNA-binding transcription factor activity, RNA polymerase II-specific, enabled by etsrp [direct assay: PMID 29753018]
   input: lyve1b [PMID 29753018]
   part of: positive regulation of transcription by RNA polymerase II (input lyve1b) [PMID 29753018]
   is causally upstream of or within lymphangiogenesis [mutant phenotype: PMID 29753018]

3. activity of etsrp [mutant phenotype: PMID 29753018]
   is causally upstream of or within lymphangiogenesis [mutant phenotype: PMID 29753018]

Gene products: etsrp, flt4, lyve1b